The Cox19 Assembly Protein (Cox19) Family (TC 8.A.239)
======================================================

Transporter Classification Database family. Class 8: Accessory Factors Involved in Transport; subclass 8.A: Auxiliary transport proteins. 2 transport systems.

8.A.239.1.1  Cox19 assembly protein of 90 aas and 0 TMSs. It plays a role in cancer progression and metastacis. MACC1 regulates the Cu homeostasis mediated by COX19 (Gao et al. 2024). See family description for a more complete description.
  Example: Cox19 of Homo sapiens
  Protein: COX19 (Q49B96) - Cytochrome c oxidase assembly protein COX19 - Homo sapiens (Human) - Cytoplasm

8.A.239.1.2  Cox19 Cytochrome oxidase assemby protein of 95 aas and 0 TMSs
  Example: Cox19 of Homo sapiens
  Protein: H3CPN3 - Cytochrome c oxidase assembly protein COX19 - Tetraodon nigroviridis (Spotted green pufferfish)